SynGO synapse annotation of Gria3
Organism: Rattus norvegicus
Type: Gene Ontology causal activity model
Rationale: GluR3 measured with western blot in presynaptic synaptosome fractions. 8/9/2017 Pim - Experiments involve quantification of plasma membrane/surface levels of receptors via biotinylation assay. - Based on the known transmembrane topology of the protein, the "integral component of ... membrane" term was chosen.. Experimental description: Slices 400 lm thick were prepared from cortex and hippocampi of adult Wistar rats
Gene products: Gria3

Annotated activities:
1. activity of Gria3 [cell fractionation, immunodetection assay, qualitative western immunoblotting: PMID 16903873]
   occurs in: presynaptic membrane (part of cerebral cortex) [PMID 16903873]